Goniothalenol
KEGG compound C09930
Also called: Altholactone

[Properties]
Formula: C13H12O4
Exact mass: 232.0736
Mol weight: 232.23

[Cross-references]
CAS: 65408-91-5
PubChem: 12116
KNApSAcK: C00002992
NIKKAJI: J18.576K
